czcD to czcO operon
Bacillus subtilis 168, SubtiWiki

Genes in order:
1. czcD (BSU_26650): cation exporter (antiporter)
2. czcO (BSU_26640): unknown

Repressed by: czrA
